BioModels BIOMD0000000002: Edelstein1996 - EPSP ACh species

Organism: Tetronarce californica
Publication: PMID 8983160
Annotated as: GO:0007166, GO:0007274, GO:0019226

Edelstein1996 - EPSP ACh species
Model of a nicotinic Excitatory Post-Synaptic Potential in a Torpedo electric organ. Acetylcholine is represented explicitely as a molecular species.
This model has initially been encoded using StochSim.
This model is described in the article:
A kinetic mechanism for nicotinic acetylcholine receptors based on multiple allosteric transitions.
Edelstein SJ, Schaad O, Henry E, Bertrand D, Changeux JP.
Biol. Cybern. 1996 Nov; 75(5):361-79
Abstract:
Nicotinic acetylcholine receptors are transmembrane oligomeric proteins that mediate interconversions between open and closed channel states under the control of neurotransmitters. Fast in vitro chemical kinetics and in vivo electrophysiological recordings are consistent with the following multi-step scheme. Upon binding of agonists, receptor molecules in the closed but activatable resting state (the Basal state, B) undergo rapid transitions to states of higher affinities with either open channels (the Active state, A) or closed channels (the initial Inactivatable and fully Desensitized states, I and D). In order to represent the functional properties of such receptors, we have developed a kinetic model that links conformational interconversion rates to agonist binding and extends the general principles of the Monod-Wyman-Changeux model of allosteric transitions. The crucial assumption is that the linkage is controlled by the position of the interconversion transition states on a hypothetical linear reaction coordinate. Application of the model to the peripheral nicotine acetylcholine receptor (nAChR) accounts for the main properties of ligand-gating, including single-channel events, and several new relationships are predicted. Kinetic simulations reveal errors inherent in using the dose-response analysis, but justify its application under defined conditions. The model predicts that (in order to overcome the intrinsic stability of the B state and to produce the appropriate cooperativity) channel activation is driven by an A state with a Kd in the 50 nM range, hence some 140-fold stronger than the apparent affinity of the open state deduced previously. According to the model, recovery from the desensitized states may occur via rapid transit through the A state with minimal channel opening, thus without necessarily undergoing a distinct recovery pathway, as assumed in the standard 'cycle' model. Transitions to the desensitized states by low concentration 'pre-pulses' are predicted to occur without significant channel opening, but equilibrium values of IC50 can be obtained only with long pre-pulse times. Predictions are also made concerning allosteric effectors and their possible role in coincidence detection. In terms of future developments, the analysis presented here provides a physical basis for constructing more biologically realistic models of synaptic modulation that may be applied to artificial neural networks.

Compartments: compartment1 (size 1e-16) GO:0031594

Species
- BasalACh2: symbol BLL; initial 0; InterPro IPR002394; GO:0005892. biliganded basal state
- IntermediateACh: symbol IL; initial 0; InterPro IPR002394; GO:0005892. monoliganded intermediate
- ActiveACh: symbol AL; initial 0; InterPro IPR002394; GO:0005892. monoliganded active state
- Active: symbol A; initial 0; GO:0005892. unkiganded active state
- BasalACh: symbol BL; initial 0; InterPro IPR002394; GO:0005892. monoliganded basal state
- Basal: symbol B; initial 1e-22; InterPro IPR002394; GO:0005892. unliganded basal state
- DesensitisedACh2: symbol DLL; initial 0; GO:0005892. biliganded desensitised state
- Desensitised: symbol D; initial 0; InterPro IPR002394; GO:0005892. fully desensitised state
- IntermediateACh2: symbol ILL; initial 0; InterPro IPR002394; GO:0005892. biliganded intermediate
- DesensitisedACh: symbol DL; initial 0; InterPro IPR002394; GO:0005892. monoliganded desensitised state
- Intermediate: symbol I; initial 0; InterPro IPR002394; GO:0005892. unliganted intermediate
- ActiveACh2: symbol ALL; initial 0; InterPro IPR002394; GO:0005892. biliganted active state
- ACh: symbol L; initial 1e-21; CHEBI:15355; KEGG C01996. ligand

Reactions
1. React0: Basal + ACh <=> BasalACh
   rate = comp1 * (kf_0 * B * L - kr_0 * BL)
   GO:0042166
   first ligand on basal
2. React1: BasalACh + ACh <=> BasalACh2
   rate = comp1 * (kf_1 * BL * L - kr_1 * BLL)
   GO:0042166
   second ligand on basal
3. React2: BasalACh2 <=> ActiveACh2
   rate = comp1 * (kf_2 * BLL - kr_2 * ALL)
   GO:0004889
   opening of biliganded
4. React3: Active + ACh <=> ActiveACh
   rate = comp1 * (kf_3 * A * L - kr_3 * AL)
   GO:0042166
   first ligand on active
5. React4: ActiveACh + ACh <=> ActiveACh2
   rate = comp1 * (kf_4 * AL * L - kr_4 * ALL)
   GO:0042166
   second ligand on active
6. React5: Basal <=> Active
   rate = comp1 * (kf_5 * B - kr_5 * A)
   GO:0004889
   opening of unliganded
7. React6: BasalACh <=> ActiveACh
   rate = comp1 * (kf_6 * BL - kr_6 * AL)
   GO:0004889
   opening of monoliganded
8. React7: Intermediate + ACh <=> IntermediateACh
   rate = comp1 * (kf_7 * I * L - kr_7 * IL)
   GO:0042166
   first ligand on intermediate
9. React8: IntermediateACh + ACh <=> IntermediateACh2
   rate = comp1 * (kf_8 * IL * L - kr_8 * ILL)
   GO:0042166
   second ligand on intermediate
10. React9: Active <=> Intermediate
   rate = comp1 * (kf_9 * A - kr_9 * I)
   GO:0004889
   unlig act <=> unlig interm
11. React10: ActiveACh <=> IntermediateACh
   rate = comp1 * (kf_10 * AL - kr_10 * IL)
   GO:0004889
   monolig act <=> monolig interm
12. React11: ActiveACh2 <=> IntermediateACh2
   rate = comp1 * (kf_11 * ALL - kr_11 * ILL)
   GO:0004889
   bilig act <=> bilig interm
13. React12: Desensitised + ACh <=> DesensitisedACh
   rate = comp1 * (kf_12 * D * L - kr_12 * DL)
   GO:0042166
   first ligand on desensitised
14. React13: DesensitisedACh + ACh <=> DesensitisedACh2
   rate = comp1 * (kf_13 * DL * L - kr_13 * DLL)
   GO:0042166
   second ligand on desensitised
15. React14: Intermediate <=> Desensitised
   rate = comp1 * (kf_14 * I - kr_14 * D)
   unlig interm <=> unlig desen
16. React15: IntermediateACh <=> DesensitisedACh
   rate = comp1 * (kf_15 * IL - kr_15 * DL)
   monolig interm <=> monolig desen
17. React16: IntermediateACh2 <=> DesensitisedACh2
   rate = comp1 * (kf_16 * ILL - kr_16 * DLL)
   bilig interm <=> bilig desen

Parameters
kf_0 = 3e+08; kr_0 = 8000; kf_1 = 1.5e+08; kr_1 = 16000; kf_2 = 30000; kr_2 = 700; kf_3 = 3e+08; kr_3 = 8.64; kf_4 = 1.5e+08; kr_4 = 17.28; kf_5 = 0.54; kr_5 = 10800
kf_6 = 130; kr_6 = 2740; kf_7 = 3e+08; kr_7 = 4; kf_8 = 1.5e+08; kr_8 = 8; kf_9 = 19.7; kr_9 = 3.74; kf_10 = 19.85; kr_10 = 1.74; kf_11 = 20; kr_11 = 0.81
kf_12 = 3e+08; kr_12 = 4; kf_13 = 1.5e+08; kr_13 = 8; kf_14 = 0.05; kr_14 = 0.0012; kf_15 = 0.05; kr_15 = 0.0012; kf_16 = 0.05; kr_16 = 0.0012